TIMP1: innate immunity interactions
Curated in InnateDB. Organism: Homo sapiens.

- TIMP1 interacts with GATA1 (physical association; TIMP1 dna). chromatin immunoprecipitation array, megakaryocytic leukemia cell line, PMID 16107690